Curated chemical-gene interactions, Comparative Toxicogenomics Database
Organism: Rattus norvegicus

The compound results in decreased expression of mRNA:
- Bdnf, Gdnf, Ngf (PMID 22982731)
- Ptgs2 (PMID 11286988)

The compound results in decreased degradation of mRNA:
- Nefh, Nefl, Nefm (PMID 1280263)

The compound results in decreased expression of protein:
- Pcna, Ptk2, Raf1 (PMID 15959627)

The compound results in increased expression of protein:
- Mapk1, Mapk3 (PMID 15959627)

The compound results in increased stability of protein:
- Epas1 (PMID 23545307)

The compound results in increased secretion of protein:
- Gfer (PMID 23073658)

The compound affects the activity of protein:
- Tdo2 (PMID 7306070)

The compound results in decreased secretion of protein:
- Testin (PMID 11090432)

Interactions in context:
- ABCB1 protein results in decreased susceptibility to the compound (PMID 11455017)
- the compound inhibits the reaction [Particulate Matter results in increased expression of and results in increased activity of ABCB1 protein] (PMID 18474546)
- the compound inhibits the reaction [[Particulate Matter results in increased expression of and results in increased activity of ABCB1 protein] which results in increased uptake of (N-5-(4-nitrobenzofurazan-7-yl)lysyl(8))cyclosporine] (PMID 18474546)
- the compound inhibits the reaction [Vehicle Emissions results in increased expression of and results in increased activity of ABCB1 protein] (PMID 18474546)
- the compound inhibits the reaction [[Vehicle Emissions results in increased expression of and results in increased activity of ABCB1 protein] which results in increased uptake of (N-5-(4-nitrobenzofurazan-7-yl)lysyl(8))cyclosporine] (PMID 18474546)
- the compound inhibits the reaction [coptisine results in increased expression of ABCB1A mRNA] (PMID 20410605)
- the compound inhibits the reaction [tetrabromobisphenol A results in increased expression of and results in increased activity of ABCB1A protein] (PMID 30830211)
- the compound inhibits the reaction [coptisine results in increased expression of ABCB1B mRNA] (PMID 20410605)
- ABCC1 protein results in decreased susceptibility to the compound (PMID 11455017)
- ABCC2 protein results in decreased susceptibility to the compound (PMID 11455017)
- the compound inhibits the reaction [sodium arsenite results in increased expression of ABCC2 mRNA] (PMID 11408547)
- the compound inhibits the reaction [Aldosterone results in increased activity of ACE protein] (PMID 15932931)
- the compound inhibits the reaction [Aldosterone results in increased expression of ACE mRNA] (PMID 15932931)
- the compound inhibits the reaction [4-(3-(2-propyl-3-hydroxy-4-acetyl)phenoxy)propyloxyphenoxy acetic acid results in increased expression of ACSL6 mRNA] (PMID 10585473)
- the compound inhibits the reaction [AGT protein results in increased expression of CACNA1G mRNA] (PMID 19292980)
- the compound inhibits the reaction [AGT protein results in increased expression of CACNA1H mRNA] (PMID 19292980)
- the compound promotes the reaction [Spironolactone inhibits the reaction [AGT protein results in increased expression of CTF1 mRNA]] (PMID 23288202)
- the compound promotes the reaction [Valsartan inhibits the reaction [AGT protein results in increased expression of CTF1 mRNA]] (PMID 23288202)
- the compound inhibits the reaction [Fish Oils results in increased activity of ALPI protein] (PMID 15599000)
- the compound inhibits the reaction [Folic Acid results in increased expression of ALX3 mRNA] (PMID 20534379)
- the compound inhibits the reaction [Epinephrine results in increased activity of AOC1 protein] (PMID 2860926)
- the compound inhibits the reaction [Isoproterenol results in increased activity of AOC1 protein] (PMID 6218830)
- the compound inhibits the reaction [Terbutaline results in increased activity of AOC1 protein] (PMID 2860926)
- the compound inhibits the reaction [[Phenylephrine co-treated with Adenosine Triphosphate] results in increased secretion of AVP protein] (PMID 11102496)
- the compound inhibits the reaction [Dichlorodiphenyl Dichloroethylene results in increased expression of BAK1 mRNA] (PMID 21281706)
- the compound inhibits the reaction [Dichlorodiphenyl Dichloroethylene results in increased expression of BAX mRNA] (PMID 21281706)
- the compound inhibits the reaction [9-deoxy-9,10-didehydro-12,13-didehydro-13,14-dihydroprostaglandin D2 analog results in increased expression of BDNF mRNA] (PMID 22982731)
- the compound inhibits the reaction [NEPP11 compound results in increased expression of BDNF mRNA] (PMID 22982731)
- [the compound co-treated with TNF protein] results in increased activity of CASP3 protein (PMID 23300732)
- the compound inhibits the reaction [Homocysteine results in increased expression of CCNA2 mRNA] (PMID 8550827)
- the compound inhibits the reaction [Estradiol results in increased expression of CKB protein] (PMID 7839363)
- the compound inhibits the reaction [Methoxychlor results in increased expression of CKB protein] (PMID 7839363)
- the compound inhibits the reaction [LEP protein results in increased expression of COL1A2 mRNA] (PMID 12704794)
- the compound inhibits the reaction [Hydrocortisone results in decreased activity of CS protein] (PMID 6476976)
- the compound inhibits the reaction [Dichlorodiphenyl Dichloroethylene results in increased expression of CYCS mRNA] (PMID 21281706)
- the compound inhibits the reaction [Vehicle Emissions results in increased expression of CYP1B1 protein] (PMID 21867498)
- the compound inhibits the reaction [Methylcholanthrene results in increased expression of CYP3A2 mRNA] (PMID 11181506)
- the compound inhibits the reaction [Phenobarbital results in increased expression of CYP3A2 mRNA] (PMID 11181506)
- the compound inhibits the reaction [pyridine results in increased expression of CYP3A2 mRNA] (PMID 11181506)
- the compound inhibits the reaction [Phenobarbital results in increased expression of CYP3A23-3A1 mRNA] (PMID 11181506)
- the compound inhibits the reaction [pyridine results in increased expression of CYP3A23-3A1 mRNA] (PMID 11181506)
- the compound inhibits the reaction [Hydrogen Peroxide results in increased activity of DIO3 protein] (PMID 18420745)
- the compound inhibits the reaction [Particulate Matter results in increased expression of EDNRA mRNA] (PMID 20561571)
- the compound inhibits the reaction [Particulate Matter results in increased expression of EDNRA protein] (PMID 20561571)
- [Dimethyl Sulfoxide co-treated with the compound] results in decreased expression of EDNRA mRNA (PMID 20561571)
- [Dimethyl Sulfoxide co-treated with the compound] results in decreased expression of EDNRA protein (PMID 20561571)
- the compound inhibits the reaction [Cyclosporine results in increased expression of EDNRB mRNA] (PMID 25772258)
- the compound inhibits the reaction [Dimethyl Sulfoxide results in increased expression of EDNRB mRNA] (PMID 20561571)
- the compound inhibits the reaction [Dimethyl Sulfoxide results in increased expression of EDNRB protein] (PMID 20561571)
- the compound inhibits the reaction [Particulate Matter results in increased expression of EDNRB mRNA] (PMID 20561571)
- the compound inhibits the reaction [Particulate Matter results in increased expression of EDNRB protein] (PMID 20561571)
- the compound inhibits the reaction [Smoke analog results in increased expression of EDNRB protein] (PMID 20716444)
- the compound inhibits the reaction [TNF protein results in increased expression of EDNRB mRNA] (PMID 22207076)
- the compound inhibits the reaction [[EGF protein co-treated with Estradiol] results in increased expression of FOS mRNA] (PMID 12632255)
- the compound inhibits the reaction [Estradiol results in increased expression of EGFR protein] (PMID 8888411)
- the compound inhibits the reaction [Methoxychlor results in increased expression of EGFR protein] (PMID 8888411)
- the compound inhibits the reaction [Estradiol results in increased expression of EGR1 mRNA] (PMID 1717835)
- the compound inhibits the reaction [FGF2 protein results in increased expression of SNCA protein] (PMID 12562524)
- the compound inhibits the reaction [Triiodothyronine results in increased expression of FGFR1 mRNA] (PMID 12805413)
- the compound promotes the reaction [25-hydroxycholesterol results in increased expression of FHL1 mRNA] (PMID 17161435)
- the compound inhibits the reaction [[Cycloheximide co-treated with Cadmium] results in increased expression of FOS mRNA] (PMID 1696944)
- the compound inhibits the reaction [Fructose results in increased expression of FOS mRNA] (PMID 11123204)
- the compound inhibits the reaction [Glucose results in increased expression of FOS mRNA] (PMID 11123204)
- the compound inhibits the reaction [IL1A protein results in increased expression of FOS mRNA] (PMID 7564102)
- the compound inhibits the reaction [Isoproterenol results in increased activity of G6PD protein] (PMID 1978808)
- the compound inhibits the reaction [notoginsenoside R1 results in increased expression of GCLC protein] (PMID 24437944)
- the compound inhibits the reaction [9-deoxy-9,10-didehydro-12,13-didehydro-13,14-dihydroprostaglandin D2 analog results in increased expression of GDNF mRNA] (PMID 22982731)
- the compound inhibits the reaction [NEPP11 compound results in increased expression of GDNF mRNA] (PMID 22982731)
- the compound promotes the reaction [lipopolysaccharide, Escherichia coli O111 B4 results in increased secretion of GFER protein] (PMID 23073658)
- lipopolysaccharide, Escherichia coli O111 B4 promotes the reaction [the compound results in increased secretion of GFER protein] (PMID 23073658)
- the compound promotes the reaction [9,10-Dimethyl-1,2-benzanthracene results in decreased expression of GJA1 mRNA] (PMID 36863560)
- the compound inhibits the reaction [[Corn Oil co-treated with (5'-(4-amino-7,7-dimethyl-2-trifluoromethyl-7H-pyrimido(4,5-b)(1,4)oxazin-6-yl)-2',3'-dihydrospiro(cyclohexane-1,1'-inden)-4-yl)acetic acid] results in increased activity of GPT protein] (PMID 29479035)
- the compound inhibits the reaction [Dextroamphetamine results in increased expression of GRM5 mRNA] (PMID 11665859)
- the compound inhibits the reaction [Dextroamphetamine results in increased expression of GRM5 protein] (PMID 11665859)
- GSTP1 protein results in decreased susceptibility to the compound (PMID 11455017)
- the compound inhibits the reaction [15-deoxyprostaglandin J2 results in increased expression of HMOX1 protein] (PMID 20020468)
- the compound inhibits the reaction [Cadmium Chloride results in increased expression of HMOX1 mRNA] (PMID 15582353)
- the compound inhibits the reaction [cobaltous chloride results in increased expression of HMOX1 mRNA] (PMID 17002867)
- the compound inhibits the reaction [Diclofenac results in increased expression of HMOX1 mRNA] (PMID 12763371)
- the compound inhibits the reaction [notoginsenoside R1 results in increased expression of HMOX1 protein] (PMID 24437944)
- the compound inhibits the reaction [Quercetin results in increased expression of HMOX1 mRNA] (PMID 15118350)
- the compound inhibits the reaction [Quercetin results in increased expression of HMOX1 protein] (PMID 16647178)
- the compound inhibits the reaction [Resveratrol results in increased expression of HMOX1 mRNA] (PMID 15965080)
- the compound inhibits the reaction [Benzo(a)pyrene results in increased expression of HSPA5 mRNA] (PMID 17915553)
- the compound inhibits the reaction [lead acetate results in increased expression of HSPA5 mRNA] (PMID 17915553)
- the compound inhibits the reaction [Mercuric Chloride results in increased expression of HSPA5 mRNA] (PMID 17915553)
- the compound inhibits the reaction [Thapsigargin results in increased expression of HSPA5 mRNA] (PMID 17915553)
- the compound inhibits the reaction [Thapsigargin results in increased expression of HSPA5 protein] (PMID 17915553)
- the compound inhibits the reaction [IL1B protein results in increased expression of NOS2 mRNA] (PMID 11286988)
- the compound inhibits the reaction [IL1B protein results in increased expression of PTGS2 mRNA] (PMID 11286988)
- the compound inhibits the reaction [bisphenol A results in increased secretion of INS1 protein] (PMID 15778011)
- the compound inhibits the reaction [nonylphenol results in increased secretion of INS1 protein] (PMID 15778011)
- the compound inhibits the reaction [Aldosterone results in increased phosphorylation of JAK2 protein] (PMID 15932931)
- the compound inhibits the reaction [Cadmium results in increased expression of JUN mRNA] (PMID 1696944)
- the compound inhibits the reaction [Fructose results in increased expression of JUN mRNA] (PMID 11123204)
- the compound inhibits the reaction [Glucose results in increased expression of JUN mRNA] (PMID 11123204)
- the compound inhibits the reaction [pirinixic acid results in increased expression of MTTP mRNA] (PMID 15537571)
- the compound inhibits the reaction [Cadmium results in increased expression of MYC mRNA] (PMID 1696944)
- the compound inhibits the reaction [9-deoxy-9,10-didehydro-12,13-didehydro-13,14-dihydroprostaglandin D2 analog results in increased expression of NGF mRNA] (PMID 22982731)
- the compound inhibits the reaction [NEPP11 compound results in increased expression of NGF mRNA] (PMID 22982731)
- the compound inhibits the reaction [notoginsenoside R1 results in increased expression of NQO1 protein] (PMID 24437944)
- the compound inhibits the reaction [Clofibrate results in increased expression of NR1I2 protein] (PMID 15826607)
- the compound inhibits the reaction [Dexamethasone results in increased expression of NR1I2 mRNA] (PMID 20599767)
- the compound inhibits the reaction [perfluorodecanoic acid results in increased expression of NR1I2 protein] (PMID 15826607)
- the compound inhibits the reaction [15-deoxyprostaglandin J2 results in increased expression of OPA1 protein alternative form] (PMID 20678484)
- the compound inhibits the reaction [Hydrocortisone results in increased activity of PCK1 protein] (PMID 6476976)
- the compound inhibits the reaction [Hydrogen Peroxide results in increased expression of PRDX6 mRNA] (PMID 12851211)
- the compound inhibits the reaction [Paraquat results in increased expression of PRDX6 mRNA] (PMID 12851211)
- the compound inhibits the reaction [Corticosterone results in increased expression of PTGS2 mRNA] (PMID 18650268)
- the compound inhibits the reaction [Corticosterone results in increased expression of PTGS2 protein] (PMID 18650268)
- the compound inhibits the reaction [Estradiol results in increased expression of SDC3 mRNA] (PMID 11024013)
- the compound inhibits the reaction [Alitretinoin results in increased expression of SLC27A1 mRNA] (PMID 10777552)
- the compound inhibits the reaction [Fructose results in increased expression of SLC2A2 mRNA] (PMID 12787936)
- the compound inhibits the reaction [Glucose results in increased expression of SLC2A2 mRNA] (PMID 12787936)
- the compound inhibits the reaction [Fructose promotes the reaction [SLC2A5 protein results in increased uptake of Fructose]] (PMID 11123204)
- the compound inhibits the reaction [Fructose results in increased expression of SLC2A5 mRNA] (PMID 11123204)
- the compound inhibits the reaction [[2,2'-(hydroxynitrosohydrazono)bis-ethanamine results in increased abundance of Nitric Oxide] which results in increased expression of SOD2 mRNA] (PMID 14996425)
- the compound inhibits the reaction [Dexamethasone results in increased activity of TAT protein] (PMID 9398635)
- the compound inhibits the reaction [Dexamethasone results in increased expression of TAT mRNA] (PMID 20599767)
- the compound inhibits the reaction [Ursodeoxycholic Acid promotes the reaction [Dexamethasone results in increased activity of TAT protein]] (PMID 9398635)
- the compound inhibits the reaction [Cadmium Chloride results in increased expression of TCF4 mRNA] (PMID 20459685)
- the compound inhibits the reaction [Bucladesine results in decreased expression of TESTIN mRNA] (PMID 11090432)
- the compound inhibits the reaction [lonidamine results in increased expression of TESTIN mRNA] (PMID 11090432)
- the compound inhibits the reaction [lonidamine results in increased secretion of TESTIN protein] (PMID 11090432)
- the compound inhibits the reaction [tetrachlorobenzoquinone results in increased expression of TNFRSF10B mRNA] (PMID 27484784)
- the compound inhibits the reaction [Phenylephrine results in increased activity of TYR protein] (PMID 15278367)
- the compound inhibits the reaction [Mevinphos results in increased expression of UCHL1 protein] (PMID 15545831)
- the compound inhibits the reaction [Cobalt results in increased expression of VEGFA mRNA] (PMID 10751333)
- the compound inhibits the reaction [Estradiol results in increased expression of VEGFA mRNA alternative form] (PMID 8344219)
- the compound inhibits the reaction [Nickel results in increased expression of VEGFA mRNA] (PMID 10751333)
- the compound inhibits the reaction [Oxygen deficiency results in increased expression of VEGFA mRNA] (PMID 10751333)

Effects on cell and tissue processes:
- the compound inhibits the reaction [Tetrachlorodibenzodioxin results in increased apoptotic DNA fragmentation], in Thymocytes (PMID 2543382)
- [the compound co-treated with TNF protein] results in increased apoptotic process, in Bile Ducts, Epithelial Cells (PMID 12637265)
- the compound inhibits the reaction [Calcium results in increased apoptotic process], in Ovary, Epithelium, Cells, Cultured (PMID 10963052)
- the compound inhibits the reaction [Oxygen results in increased apoptotic process], in PC12 Cells (PMID 9876872)
- the compound inhibits the reaction [Oxygen results in increased apoptotic process], in Embryonic Structures, Neocortex, Neurons, Cells, Cultured (PMID 9876872)
- the compound inhibits the reaction [Oxygen results in increased apoptotic process], in Embryonic Structures, Hippocampus, Neurons, Cells, Cultured (PMID 9876872)
- the compound inhibits the reaction [Oxygen results in increased apoptotic process], in Embryonic Structures, Prosencephalon, Neurons, Cells, Cultured (PMID 9876872)
- the compound inhibits the reaction [Potassium Chloride deficiency results in increased apoptotic process], in Cerebellar Cortex, Neurons, Cells, Cultured (PMID 9630648)
- the compound inhibits the reaction [Puromycin Aminonucleoside results in increased apoptotic process], in Kidney Glomerulus, Epithelial Cells, Cells, Cultured (PMID 11170791)
- the compound results in decreased apoptotic process, in Neurons, Cells, Cultured (PMID 12095650)
- the compound results in decreased apoptotic process, in Ovary, Granulosa Cells (PMID 10556781)
- the compound results in increased apoptotic process, in Fibroblasts, Cell Line (PMID 10506188)
- the compound results in decreased cell cycle, in Aorta, Myocytes, Smooth Muscle, Cells, Cultured (PMID 15959627)
- the compound inhibits the reaction [Dexamethasone results in increased cell death], in Muscle, Skeletal, Cells, Cultured (PMID 12953835)
- the compound inhibits the reaction [Etoposide results in increased cell death], in PC12 Cells (PMID 7830938)
- [the compound co-treated with TNF protein] results in decreased cell population proliferation, in Bile Ducts, Epithelial Cells (PMID 12637265)
- the compound results in decreased cell population proliferation, in Carotid Arteries (PMID 15959627)
- the compound results in decreased cell population proliferation, in Aorta, Myocytes, Smooth Muscle, Cells, Cultured (PMID 15959627)
- the compound results in decreased cell population proliferation, in Hepatocytes, Cells, Cultured (PMID 23073658)
- the compound affects the reaction [[Raloxifene Hydrochloride affects cGMP metabolic process] which affects the abundance of Cyclic GMP], in Aorta (PMID 28138957)
- the compound promotes the reaction [9,10-Dimethyl-1,2-benzanthracene results in decreased gap junction channel activity], in Liver, Epithelial Cells, Cell Line (PMID 36863560)
- the compound inhibits the reaction [notoginsenoside R1 results in increased glutathione metabolic process], in PC12 Cells (PMID 24437944)
- the compound inhibits the reaction [[notoginsenoside R1 results in increased glutathione metabolic process] which results in increased abundance of Glutathione], in PC12 Cells (PMID 24437944)
- the compound inhibits the reaction [Lipopolysaccharides inhibits the reaction [15-Hydroxy-11 alpha,9 alpha-(epoxymethano)prosta-5,13-dienoic Acid results in increased muscle contraction]], in Aorta (PMID 28138957)
- the compound inhibits the reaction [Raloxifene Hydrochloride inhibits the reaction [15-Hydroxy-11 alpha,9 alpha-(epoxymethano)prosta-5,13-dienoic Acid results in increased muscle contraction]], in Aorta (PMID 28138957)
- the compound inhibits the reaction [manganese chloride results in increased positive regulation of apoptotic DNA fragmentation], in PC12 Cells (PMID 9751194)
- the compound affects the reaction [Mevinphos affects regulation of blood pressure], in Medulla Oblongata (PMID 15545831)
- the compound inhibits the reaction [Cyclosporine promotes the reaction [sarafotoxins s6 results in increased vascular associated smooth muscle contraction]], in Mesenteric Arteries (PMID 25772258)

Compound: Dactinomycin (MeSH D003609)
